CXCL2: pathway-derived functional interactions
Reactome functional interaction network. Organism: Homo sapiens.

CXCL2 is acted on by [expression control] CEBPB, STAT3.
CXCL2 is functionally linked, without direction, to [same complex, shared input] CXCR2, GNAI1, GNAI2, GNAI3, GNAT3, GNB1, GNG2.
CXCL2 is inhibited by (-) [inhibition] GPSM1, GPSM3.